Pathway: (R)-pantothenate biosynthesis
Organism: Aromatoleum aromaticum (strain DSM 19018 / LMG 30748 / EbN1) (Azoarcus sp. (strain EbN1))

Class: Cofactor biosynthesis

Sub-pathway: (R)-pantoate from 3-methyl-2-oxobutanoate
Step 1 of 2: 3-methyl-2-oxobutanoate hydroxymethyltransferase, gene panB (AZOSEA40360), UniProt Q5NXQ3, EC 2.1.2.11
  (6R)-5,10-methylene-5,6,7,8-tetrahydrofolate + 3-methyl-2-oxobutanoate + H2O = 2-dehydropantoate + (6S)-5,6,7,8-tetrahydrofolate [RHEA:11824]
  Cofactors: Mg(2+)
  Location: Cytoplasm
  Function: Catalyzes the reversible reaction in which hydroxymethyl group from 5,10-methylenetetrahydrofolate is transferred onto alpha-ketoisovalerate to form ketopantoate.
  Evidence for the pathway: by sequence model

Sub-pathway: (R)-pantothenate from (R)-pantoate and beta-alanine
Step 1 of 1: Pantothenate synthetase, gene panC (AZOSEA40370), UniProt Q5NXQ2, EC 6.3.2.1
  (R)-pantoate + beta-alanine + ATP = (R)-pantothenate + AMP + diphosphate + H(+) [RHEA:10912]
  Location: Cytoplasm
  Evidence for the pathway: by sequence model
